peptide-methionine (R)-S-oxide reductase
KEGG ortholog K07305
Symbol: msrB
EC: 1.8.4.12

[Diseases]
* Deafness, autosomal recessive (H00605)

[Functional classification]
* KEGG Orthology (KO) > Not Included in Pathway or Brite > Unclassified: metabolism > Enzymes with EC numbers
* Enzymes > 1. Oxidoreductases > 1.8  Acting on a sulfur group of donors > 1.8.4  With a disulfide as acceptor > 1.8.4.12  peptide-methionine (R)-S-oxide reductase

[Genes in model organisms]
* Homo sapiens (human): MSRB2, MSRB3, MSRB1
* Mus musculus (house mouse): Msrb1, Msrb3, Msrb2
* Drosophila melanogaster (fruit fly): SelR
* Saccharomyces cerevisiae (budding yeast): MXR2
* Arabidopsis thaliana (thale cress): MSRB1, MSRB3, MSRB4, MSRB5, MSRB6, MSRB7, MSRB8, MSRB9, MSRB2
* Escherichia coli K-12 MG1655: msrB
* Bacillus subtilis subsp. subtilis 168: yppQ
* Rattus norvegicus (rat): Msrb2, Msrb3, Msrb1
* Danio rerio (zebrafish): msrb1b, msrb1a, msrb2, msrb3
* Schizosaccharomyces pombe (fission yeast): mxr2
* Oryza sativa japonica (Japanese rice): MSRB5, MSRB3, MSRB1
* Mycobacterium tuberculosis H37Rv: msrB
* Pseudomonas aeruginosa PAO1: PA2827
* Synechocystis sp. PCC 6803: sll1680

[Cross-references]
* COG: COG0229
* GO: 0033743

[References]
* Grimaud R et al. Repair of oxidized proteins. Identification of a new methionine sulfoxide reductase. J Biol Chem 276:48915-20 (2001) doi:10.1074/jbc.M105509200
* Kumar RA et al. Reaction mechanism, evolutionary analysis, and role of zinc in Drosophila methionine-R-sulfoxide reductase. J Biol Chem 277:37527-35 (2002) doi:10.1074/jbc.M203496200
